Thiopropanal S-oxide (cpd05301) in ModelSEED biochemistry

formula C3H6OS, charge 0, mass 90.0; SMILES CCC=S=O; InChIKey BAZSXBOAXJLRNH-UHFFFAOYSA-N

Synonyms: (1Z)-propanethial S-oxide; (Z)-propanethial oxide; (Z)-(alkylidenesulfaniumyl)oxidanide; (Z)-(propylidenesulfaniumyl)oxidanide; (Z)-alkanethial oxide; (Z)-alkylidene-lambda(4)-sulfanone; (Z)-propanethial S-oxide; (Z)-propylidene-lambda(4)-sulfanone

KEGG C08389; MetaCyc CPD-9305; ChEBI 183059, 183657

Formed in:
- 1-propenylsulfenate <=> Thiopropanal S-oxide (rxn25227, EC 5.3.99.M1)
- (E)-alk-1-en-1-SO-peroxol <=> Thiopropanal S-oxide (rxn56694)